Ethanolamine degradation in Xanthomonas campestris pv. campestris (strain 8004)

Class: Amine and polyamine degradation

Member: Ethanolamine ammonia-lyase small subunit, gene eutC (XC_1854), UniProt Q4UVK6, EC 4.3.1.7
  ethanolamine = acetaldehyde + NH4(+) [RHEA:15313]
  Cofactors: adenosylcob(III)alamin
  Location: Bacterial microcompartment
  Function: Catalyzes the deamination of various vicinal amino-alcohols to oxo compounds. Allows this organism to utilize ethanolamine as the sole source of nitrogen and carbon in the presence of external vitamin B12.
  Evidence for the pathway: by sequence model
